Pathway: (R)-pantothenate biosynthesis
Organism: Bacillus cereus (strain G9842)

Class: Cofactor biosynthesis

Sub-pathway: (R)-pantoate from 3-methyl-2-oxobutanoate
Step 1 of 2: 3-methyl-2-oxobutanoate hydroxymethyltransferase, gene panB (BCG9842_B3750), UniProt B7IPB7, EC 2.1.2.11
  (6R)-5,10-methylene-5,6,7,8-tetrahydrofolate + 3-methyl-2-oxobutanoate + H2O = 2-dehydropantoate + (6S)-5,6,7,8-tetrahydrofolate [RHEA:11824]
  Cofactors: Mg(2+)
  Location: Cytoplasm
  Evidence for the pathway: by sequence model

Sub-pathway: beta-alanine from L-aspartate
Step 1 of 1: Aspartate 1-decarboxylase, gene panD (BCG9842_B3748), UniProt B7IPB9, EC 4.1.1.11
  L-aspartate + H(+) = beta-alanine + CO2 [RHEA:19497]
  Cofactors: pyruvate
  Location: Cytoplasm
  Evidence for the pathway: by sequence model

Sub-pathway: (R)-pantothenate from (R)-pantoate and beta-alanine
Step 1 of 1: Pantothenate synthetase, gene panC (BCG9842_B3749), UniProt B7IPB8, EC 6.3.2.1
  (R)-pantoate + beta-alanine + ATP = (R)-pantothenate + AMP + diphosphate + H(+) [RHEA:10912]
  Location: Cytoplasm
  Function: Catalyzes the condensation of pantoate with beta-alanine in an ATP-dependent reaction via a pantoyl-adenylate intermediate.
  Evidence for the pathway: by sequence model
